Curated lipid reactions of one Mycobacterium tuberculosis H37Rv enzyme (SwissLipids):

1. H2O + 1,2-dioctanoyl-sn-glycero-3-phospho-1D-myo-inositol-3-phosphate => 1,2-dioctanoyl-sn-glycero-3-phospho-1D-myo-inositol + phosphate (RHEA:42329)
2. H2O + 1,2-dioctanoyl-sn-glycero-3-phospho-1D-myo-inositol-4-phosphate => 1,2-dioctanoyl-sn-glycero-3-phospho-1D-myo-inositol + phosphate (RHEA:45837)
3. H2O + 1,2-dioctanoyl-sn-glycero-3-phospho-1D-myo-inositol-5-phosphate => phosphate + 1,2-dioctanoyl-sn-glycero-3-phospho-1D-myo-inositol (RHEA:42309)

Name of this entry: ptbB (Triple specificity protein phosphatase PtpB, I6WXK4), Mycobacterium tuberculosis H37Rv.